Organism: Homo sapiens

Regulation collected from pathway and interaction resources:
MAP3K3 (Mitogen-activated protein kinase kinase kinase 3) acts on [this gene product] [PhosphoPoint, SPIKE; PMID 14743216, 17145710]
JAK2 (Tyrosine-protein kinase JAK2) acts on [this gene product] [HPRD, PhosphoPoint; PMID 11440634]
Signalling regulators without a cited paper, each activates [this gene product]: CDK5, CDK7, NUAK1, PBK, PRKAA1, TGFBR2 [Wang]; MYLK2, TRIB3 [PhosphoNetworks, Wang]
AR (Androgen receptor) regulates transcription of [this gene product] [HTRIdb; PMID 20610535]
ETS1 (Protein C-ets-1) induces transcription of [this gene product] [ExTRI, NTNU.Curated, PAZAR, DoRothEA confidence D; PMID 22827437]
hsa-miR-200c targets the mRNA of [this gene product] [ncRDeathDB; PMID 21248297]
hsa-miR-200c-5p targets the mRNA of [this gene product] [ncRDeathDB; PMID 21248297]
Binding partners, no direction known: CEP43 [HINT, HPRD; PMID 17540176, 33961781]; CFTR [HINT, HPRD; PMID 15936019, 26618866]; PPP2CB [HINT, Wang; PMID 12370081, 19156129, 26496610, 33961781, 35271311]; PPP2R1A [HINT, IntAct, Wang; PMID 18782753, 26496610, 33961781]; PPP2R2A [HINT, HPRD, IntAct; PMID 12370081, 1328247, 17540176, 26496610, 28330616]; PPP2R5A [HINT, IntAct, Wang; PMID 12370081, 17540176, 33961781]; PPP2R5C [HINT, HPRD, SPIKE, Wang; PMID 16456541, 17540176, 11929880, 16189514]; PPP2R5D [HINT, HPRD, IntAct, Lit-BM-17, Wang; PMID 17540176, 23555304, 26496610, 16541025, 8703017]; PPP2R5E [HINT, HPRD, IntAct, Lit-BM-17, Wang; PMID 17540176, 23555304, 8703017]; PPP5C [SPIKE; PMID 11504734]; SET [HPRD, MPPI; PMID 9353299]; SGO1 [HPRD, Wang; PMID 16541024, 16541025]; SGO2 [HPRD, SPIKE; PMID 16541025, 17145710]; STRN [HINT, HPRD; PMID 17540176, 24366813, 26496610, 33961781]; STRN3 [HINT, HPRD; PMID 17540176, 18782753, 24366813, 26496610, 33961781]; UNC5B [Lit-BM-17, SPIKE; PMID 21172653]

Intercellular roles and location: intracellular
NetPath pathways: Transforming growth factor beta (TGF-beta) receptor; Tumor necrosis factor (TNF) alpha

Target: PPP2R1B
Identifier: P30154
Protein name: Serine/threonine-protein phosphatase 2A 65 kDa regulatory subunit A beta isoform